One subsystem of OptFlux repository model iVW583, a genome-scale metabolic model of an organism that the file does not name: 13 reactions and 13 genes.

reaction | equation | compartment | EC | gene rule | PMID
fructokinase | ATP + FRU → ADP + F6P | cytoplasm | 2.7.1.4 | Contig2100.orf12 | -
rhamnulokinase | ATP + RHAMN → ADP + RHAMN1P | cytoplasm | 2.7.1.5 | Contig381.orf1 | -
1-phosphofructokinase | ATP + F1P → ADP + FDP | cytoplasm | 2.7.1.56 | Contig1872.orf3 | -
fructose-bisphosphate aldolase | F1P → T3 + T3P2 | cytoplasm | 4.1.2.13 | Contig1710.orf5 | -
fructose-bisphosphate aldolase | F1P → T3 + T3P2 | cytoplasm | 4.1.2.13 | Contig2070.orf1 | -
L-fuculose-phosphate aldolase | FUCULOSE1P → LACTAL + T3P2 | cytoplasm | 4.1.2.17 | Contig2105.orf4 | -
xylose isomerase | FRU ⇌ GLC | cytoplasm | 5.3.1.5 | Contig1277.orf1 | -
phosphomannomutase | MAN6P ⇌ MAN1P | cytoplasm | 5.4.2.8 | Contig1581.orf3 | -
mannose-1-phosphate guanylyltransferase | GTP + MAN1P → GDPMAN + PPI | cytoplasm | 2.7.7.13 | Contig1806.orf1 | -
GDP-mannose 6-dehydrogenase | GDPMAN + 2 NAD → GDPMNU + 2 NADH | cytoplasm | 1.1.1.132 | Contig1607.orf3 | -
GDP-mannose 6-dehydrogenase | GDPMAN + 2 NAD → GDPMNU + 2 NADH | cytoplasm | 1.1.1.132 | Contig1998.orf6 | -
GDP-mannose 4,6-dehydratase | GDPMAN → GDPDDDMAN | cytoplasm | 4.2.1.47 | Contig576.orf2 | -
phosphomannomutase | MAN6P ⇌ MAN1P | cytoplasm | 5.4.2.8 | Contig1722.orf2 | -

Genes: Contig1607.orf3, Contig1998.orf6, Contig2100.orf12, Contig381.orf1, Contig1872.orf3, Contig1806.orf1, Contig1710.orf5, Contig2070.orf1, Contig2105.orf4, Contig576.orf2, Contig1277.orf1, Contig1581.orf3, Contig1722.orf2

Subsystem: Fructose and mannose metabolism